slc5a12 (ZFIN:ZDB-GENE-040426-1343)
Organism: Danio rerio
Type: Gene Ontology causal activity model

Annotated activities:
- slc5a12 has secondary active monocarboxylate transmembrane transporter activity [PMID 17255103]